trans-Tetradec-2-enoyl-CoA
KEGG compound C05273
Also called: (2E)-Tetradecenoyl-CoA

[Properties]
  Formula: C35H60N7O17P3S
  Exact mass: 975.2979
  Mol weight: 975.88

[Reactions]
  Tetradecanoyl-CoA + NADP+ <=> trans-Tetradec-2-enoyl-CoA + NADPH + H+ (R03989, EC 1.3.1.38, 1.3.1.8)
  Tetradecanoyl-CoA + FAD <=> trans-Tetradec-2-enoyl-CoA + FADH2 (R03990, EC 1.3.3.6, 1.3.8.7)
  (S)-3-Hydroxytetradecanoyl-CoA <=> trans-Tetradec-2-enoyl-CoA + H2O (R04740, EC 4.2.1.17, 4.2.1.74)

[Pathways]
  Fatty acid elongation (map00062)
  Fatty acid degradation (map00071)
  Metabolic pathways (map01100)
  Fatty acid metabolism (map01212)

[Modules]
  Fatty acid elongation in mitochondria (M00085)
  beta-Oxidation (M00087)

[Classification]
  Lipids > FA  Fatty acyls > FA07 Fatty esters > FA0705 Fatty acyl CoAs

[Cross-references]
  PubChem: 7660
  LIPIDMAPS: LMFA07050396
  NIKKAJI: J2.755.213G
